MNXR155301: Cardiolipin synthase (L. major), mitochondrial

Reaction: CDP diacylglycerol L major + Phosphatidylglycerol L major = Cardiolipin L major + 100 CMP
Not balanced or not checked.
Compounds:
- CDP diacylglycerol L major (MNXM1092058; biggM:CDPdag_LM)
- Phosphatidylglycerol L major (MNXM1093947; biggM:pg_LM)
- Cardiolipin L major (MNXM1092717; biggM:clpn_LM)
- CMP (MNXM1103302; chebi:60377), C9H12N3O8P, charge -2, SMILES NC1=NC(=O)N([C@@H]2O[C@H](COP(=O)([O-])[O-])[C@@H](O)[C@H]2O)C=C1

The same reaction in each source database:
- BiGG CLPNSm_LM (Cardiolipin synthase (L. major), mitochondrial): CMP C9H12N3O8P + H+ + 0.01 Cardiolipin  L major  C7980H14248O1700P200 = 0.01 CDP diacylglycerol  L major  C4740H8024N300O1500P200 + 0.01 Phosphatidylglycerol  L major  C4140H7524O1000P100
